A biochemical reaction

Equation:
Sulfur + Reduced acceptor <=> Hydrogen sulfide + Acceptor

Compounds:
* Acceptor (C00028)
* Reduced acceptor (C00030)
* Sulfur (C00087, S)
* Hydrogen sulfide (C00283, H2S)

Substrate-product pairs:
* Sulfur / Hydrogen sulfide (RC00227)

Pathways:
* Sulfur metabolism (map00920)
* Metabolic pathways (map01100)
* Microbial metabolism in diverse environments (map01120)
* Sulfur cycle (map01320)

Modules:
* Sulfur reduction, sulfur => sulfide (M00986)

The reaction described above: donor:sulfur oxidoreductase
KEGG reaction R03533

Orthologs:
* sulfur reductase molybdopterin subunit (sreA, K17219)
* sulfur reductase FeS subunit (sreB, K17220)
* sulfur reductase membrane anchor (sreC, K17221)
